11-Hydroperoxy-H4-neuroprostane (Homo sapiens): relations recorded in Recon X
The pairs below are inferred automatically from reactions and complexes. Any citations are for those, not for the pair itself.

11-Hydroperoxy-H4-neuroprostane is produced from 11-Hydroxy-D4-neuroprostane [PMID 10694406, 12088281]; dehydroascorbide(1-) [PMID 10694406, 12088281]; docosahexaenoate [PMID 10694406, 12088281].
11-Hydroperoxy-H4-neuroprostane is used to produce 11-Hydroxy-D4-neuroprostane [PMID 10694406, 12088281]; dehydroascorbide(1-) [PMID 10694406, 12088281].
11-Hydroperoxy-H4-neuroprostane reacts with L-ascorbate [PMID 10694406, 12088281].